# Brm-associated complex 1

Organism: Homo sapiens

## Subunits
Actin-like protein 6A (ACTL6A, UniProt O96019). Involved in transcriptional activation and repression of select genes by chromatin remodeling (alteration of DNA-nucleosome topology). Required for maximal ATPase activity of SMARCA4/BRG1/BAF190A and for association of the SMARCA4/BRG1/BAF190A containing remodeling complex BAF with chromatin/nuclear matrix. Belongs to the neural progenitors-specific chromatin remodeling complex (npBAF complex) and is required for the proliferation of neural progenitors. During neural development a switch from a stem/progenitor to a post-mitotic chromatin remodeling mechanism occurs as neurons exit the cell cycle and become committed to their adult state. The transition from proliferating neural stem/progenitor cells to post-mitotic neurons requires a switch in subunit composition of the npBAF and nBAF complexes. As neural progenitors exit mitosis and differentiate into neurons, npBAF complexes which contain ACTL6A/BAF53A and PHF10/BAF45A, are exchanged for homologous alternative ACTL6B/BAF53B and DPF1/BAF45B or DPF3/BAF45C subunits in neuron-specific complexes (nBAF). The npBAF complex is essential for the self-renewal/proliferative capacity of the multipotent neural stem cells. The nBAF complex along with CREST plays a role regulating the activity of genes essential for dendrite growth (By similarity). Component of the NuA4 histone acetyltransferase (HAT) complex which is involved in transcriptional activation of select genes principally by acetylation of nucleosomal histones H4 and H2A. This modification may both alter nucleosome - DNA interactions and promote interaction of the modified histones with other proteins which positively regulate transcription. This complex may be required for the activation of transcriptional programs associated with oncogene and proto-oncogene mediated growth induction, tumor suppressor mediated growth arrest and replicative senescence, apoptosis, and DNA repair. NuA4 may also play a direct role in DNA repair when recruited to sites of DNA damage. Putative core component of the chromatin remodeling INO80 complex which is involved in transcriptional regulation, DNA replication and probably DNA repair.
AT-rich interactive domain-containing protein 1A (ARID1A, UniProt O14497). Involved in transcriptional activation and repression of select genes by chromatin remodeling (alteration of DNA-nucleosome topology). Binds DNA non-specifically. Belongs to the neural progenitors-specific chromatin remodeling complex (npBAF complex) and the neuron-specific chromatin remodeling complex (nBAF complex). During neural development a switch from a stem/progenitor to a post-mitotic chromatin remodeling mechanism occurs as neurons exit the cell cycle and become committed to their adult state. The transition from proliferating neural stem/progenitor cells to post-mitotic neurons requires a switch in subunit composition of the npBAF and nBAF complexes. As neural progenitors exit mitosis and differentiate into neurons, npBAF complexes which contain ACTL6A/BAF53A and PHF10/BAF45A, are exchanged for homologous alternative ACTL6B/BAF53B and DPF1/BAF45B or DPF3/BAF45C subunits in neuron-specific complexes (nBAF). The npBAF complex is essential for the self-renewal/proliferative capacity of the multipotent neural stem cells. The nBAF complex along with CREST plays a role regulating the activity of genes essential for dendrite growth (By similarity).
Protein arginine N-methyltransferase 5 (PRMT5, UniProt O14744), EC 2.1.1.-; 2.1.1.125. Arginine methyltransferase that can both catalyze the formation of omega-N monomethylarginine (MMA) and symmetrical dimethylarginine (sDMA), with a preference for the formation of MMA. Specifically mediates the symmetrical dimethylation of arginine residues in the small nuclear ribonucleoproteins Sm D1 (SNRPD1) and Sm D3 (SNRPD3); such methylation being required for the assembly and biogenesis of snRNP core particles. Methylates SUPT5H. Mono- and dimethylates arginine residues of myelin basic protein (MBP) in vitro. Plays a role in the assembly of snRNP core particles. May play a role in cytokine-activated transduction pathways. Negatively regulates cyclin E1 promoter activity and cellular proliferation. May regulate the SUPT5H transcriptional elongation properties. May be part of a pathway that is connected to a chloride current, possibly through cytoskeletal rearrangement. Methylates histone H2A and H4 'Arg-3' during germ cell development. Methylates histone H3 'Arg-8', which may repress transcription. Methylates the Piwi proteins (PIWIL1, PIWIL2 and PIWIL4), methylation of Piwi proteins being required for the interaction with Tudor domain-containing proteins and subsequent localization to the meiotic nuage. Methylates RPS10. Attenuates EGF signaling through the MAPK1/MAPK3 pathway acting at 2 levels. First, monomethylates EGFR; this enhances EGFR 'Tyr-1197' phosphorylation and PTPN6 recruitment, eventually leading to reduced SOS1 phosphorylation. Second, methylates RAF1 and probably BRAF, hence destabilizing these 2 signaling proteins and reducing their catalytic activity. Required for induction of E-selectin and VCAM-1, on the endothelial cells surface at sites of inflammation. Methylates HOXA9. Methylates and regulates SRGAP2 which is involved in cell migration and differentiation.
Probable global transcription activator SNF2L2 (SMARCA2, UniProt P51531), EC 3.6.4.-. Transcriptional coactivator cooperating with nuclear hormone receptors to potentiate transcriptional activation. Belongs to the neural progenitors-specific chromatin remodeling complex (npBAF complex) and the neuron-specific chromatin remodeling complex (nBAF complex). During neural development a switch from a stem/progenitor to a postmitotic chromatin remodeling mechanism occurs as neurons exit the cell cycle and become committed to their adult state. The transition from proliferating neural stem/progenitor cells to postmitotic neurons requires a switch in subunit composition of the npBAF and nBAF complexes. As neural progenitors exit mitosis and differentiate into neurons, npBAF complexes which contain ACTL6A/BAF53A and PHF10/BAF45A, are exchanged for homologous alternative ACTL6B/BAF53B and DPF1/BAF45B or DPF3/BAF45C subunits in neuron-specific complexes (nBAF). The npBAF complex is essential for the self-renewal/proliferative capacity of the multipotent neural stem cells. The nBAF complex along with CREST plays a role regulating the activity of genes essential for dendrite growth (By similarity).
SWI/SNF-related matrix-associated actin-dependent regulator of chromatin subfamily B member 1 (SMARCB1, UniProt Q12824). Core component of the BAF (hSWI/SNF) complex. This ATP-dependent chromatin-remodeling complex plays important roles in cell proliferation and differentiation, in cellular antiviral activities and inhibition of tumor formation. The BAF complex is able to create a stable, altered form of chromatin that constrains fewer negative supercoils than normal. This change in supercoiling would be due to the conversion of up to one-half of the nucleosomes on polynucleosomal arrays into asymmetric structures, termed altosomes, each composed of 2 histones octamers. Stimulates in vitro the remodeling activity of SMARCA4/BRG1/BAF190A. Involved in activation of CSF1 promoter. Belongs to the neural progenitors-specific chromatin remodeling complex (npBAF complex) and the neuron-specific chromatin remodeling complex (nBAF complex). During neural development a switch from a stem/progenitor to a post-mitotic chromatin remodeling mechanism occurs as neurons exit the cell cycle and become committed to their adult state. The transition from proliferating neural stem/progenitor cells to post-mitotic neurons requires a switch in subunit composition of the npBAF and nBAF complexes. As neural progenitors exit mitosis and differentiate into neurons, npBAF complexes which contain ACTL6A/BAF53A and PHF10/BAF45A, are exchanged for homologous alternative ACTL6B/BAF53B and DPF1/BAF45B or DPF3/BAF45C subunits in neuron-specific complexes (nBAF). The npBAF complex is essential for the self-renewal/proliferative capacity of the multipotent neural stem cells. The nBAF complex along with CREST plays a role regulating the activity of genes essential for dendrite growth (By similarity). Plays a key role in cell-cycle control and causes cell cycle arrest in G0/G1.
SWI/SNF complex subunit SMARCC1 (SMARCC1, UniProt Q92922). Involved in transcriptional activation and repression of select genes by chromatin remodeling (alteration of DNA-nucleosome topology). May stimulate the ATPase activity of the catalytic subunit of the complex. Belongs to the neural progenitors-specific chromatin remodeling complex (npBAF complex) and the neuron-specific chromatin remodeling complex (nBAF complex). During neural development a switch from a stem/progenitor to a post-mitotic chromatin remodeling mechanism occurs as neurons exit the cell cycle and become committed to their adult state. The transition from proliferating neural stem/progenitor cells to post-mitotic neurons requires a switch in subunit composition of the npBAF and nBAF complexes. As neural progenitors exit mitosis and differentiate into neurons, npBAF complexes which contain ACTL6A/BAF53A and PHF10/BAF45A, are exchanged for homologous alternative ACTL6B/BAF53B and DPF1/BAF45B or DPF3/BAF45C subunits in neuron-specific complexes (nBAF). The npBAF complex is essential for the self-renewal/proliferative capacity of the multipotent neural stem cells. The nBAF complex along with CREST plays a role regulating the activity of genes essential for dendrite growth (By similarity).
SWI/SNF complex subunit SMARCC2 (SMARCC2, UniProt Q8TAQ2). Involved in transcriptional activation and repression of select genes by chromatin remodeling (alteration of DNA-nucleosome topology). Can stimulate the ATPase activity of the catalytic subunit of these complexes. May be required for CoREST dependent repression of neuronal specific gene promoters in non-neuronal cells. Belongs to the neural progenitors-specific chromatin remodeling complex (npBAF complex) and the neuron-specific chromatin remodeling complex (nBAF complex). During neural development a switch from a stem/progenitor to a post-mitotic chromatin remodeling mechanism occurs as neurons exit the cell cycle and become committed to their adult state. The transition from proliferating neural stem/progenitor cells to post-mitotic neurons requires a switch in subunit composition of the npBAF and nBAF complexes. As neural progenitors exit mitosis and differentiate into neurons, npBAF complexes which contain ACTL6A/BAF53A and PHF10/BAF45A, are exchanged for homologous alternative ACTL6B/BAF53B and DPF1/BAF45B or DPF3/BAF45C subunits in neuron-specific complexes (nBAF). The npBAF complex is essential for the self-renewal/proliferative capacity of the multipotent neural stem cells. The nBAF complex along with CREST plays a role regulating the activity of genes essential for dendrite growth (By similarity).
SWI/SNF-related matrix-associated actin-dependent regulator of chromatin subfamily E member 1 (SMARCE1, UniProt Q969G3). Involved in transcriptional activation and repression of select genes by chromatin remodeling (alteration of DNA-nucleosome topology). Belongs to the neural progenitors-specific chromatin remodeling complex (npBAF complex) and the neuron-specific chromatin remodeling complex (nBAF complex). During neural development a switch from a stem/progenitor to a post-mitotic chromatin remodeling mechanism occurs as neurons exit the cell cycle and become committed to their adult state. The transition from proliferating neural stem/progenitor cells to post-mitotic neurons requires a switch in subunit composition of the npBAF and nBAF complexes. As neural progenitors exit mitosis and differentiate into neurons, npBAF complexes which contain ACTL6A/BAF53A and PHF10/BAF45A, are exchanged for homologous alternative ACTL6B/BAF53B and DPF1/BAF45B or DPF3/BAF45C subunits in neuron-specific complexes (nBAF). The npBAF complex is essential for the self-renewal/proliferative capacity of the multipotent neural stem cells. The nBAF complex along with CREST plays a role regulating the activity of genes essential for dendrite growth (By similarity). Required for the coactivation of estrogen responsive promoters by Swi/Snf complexes and the SRC/p160 family of histone acetyltransferases (HATs). Also specifically interacts with the CoREST corepressor resulting in repression of neuronal specific gene promoters in non-neuronal cells.
SWI/SNF-related matrix-associated actin-dependent regulator of chromatin subfamily D member 2 (SMARCD2, UniProt Q92925). Involved in transcriptional activation and repression of select genes by chromatin remodeling (alteration of DNA-nucleosome topology).